Hydroxybenzoquinone (cpd04378) in ModelSEED biochemistry

formula C6H3O3, charge -1, mass 123.0; SMILES O=C1C=CC(=O)C([O-])=C1; InChIKey GPLIMIJPIZGPIF-UHFFFAOYSA-M

Synonyms: 2-Hydroxy-1,4-benzoquinone; 2-hydroxy-1,4-benzoquinone; 2-hydroxycyclohexa-2,5-diene-1,4-dione; 3,6-dioxocyclohexa-1,4-dien-1-olate

KEGG C07103; MetaCyc HYDROXYBENZOQUINONE; ChEBI 58474

Formed in:
- 5-Chloro-1,2,4-trihydroxybenzene => Hydroxybenzoquinone (rxn03689, EC 4.5.1.-)
- Hydroxyquinol => 3 H+ + Hydroxybenzoquinone (rxn04668, EC 1.1.-.-)
- 5-Chloro-1,2,4-trihydroxybenzene => 2 H+ + Cl- + Hydroxybenzoquinone (rxn06908, EC 4.5.1.-)
- O2 + 4-Nitrocatechol + NADH-P-OR-NOP <=> H2O + Nitrite + Hydroxybenzoquinone + NAD-P-OR-NOP (rxn22276, EC 1.14.13.166)
- NADPH + O2 + 4-Nitrocatechol => H2O + NADP + Nitrite + Hydroxybenzoquinone (rxn37098)
- NADH + O2 + 4-Nitrocatechol => H2O + NAD + Nitrite + Hydroxybenzoquinone (rxn37099)
Consumed in:
- NADH + 2 H+ + Hydroxybenzoquinone <=> NAD + Hydroxyquinol (rxn03699, EC 1.6.5.7)
- 3 H+ + Hydroxybenzoquinone <=> H2O + Chinone (rxn04669, EC 1.1.-.-)